D-glucosamine 6-phosphate (Homo sapiens): relations recorded in Recon X
These relations were computed from reaction records, so a cited paper may support only one of the underlying steps.

D-glucosamine 6-phosphate is produced from D-fructose 6-phosphate(2-) [PMID 1460020, 10198162, 11842094]; D-glucosamine [PMID 7061426, 7150652, 8717435, 16906315]; ITP(3-) [PMID 7061426, 7150652, 8717435, 16906315]; L-glutamine [PMID 1460020, 10198162, 11842094]; N-acetyl-D-glucosamine 6-phosphate(2-); dATP(4-) [PMID 7061426, 7150652, 8717435, 16906315].
D-glucosamine 6-phosphate is used to produce D-fructose 6-phosphate(2-) [PMID 9714720]; N-acetyl-D-glucosamine 6-phosphate(2-); ammonium [PMID 9714720]; coenzyme A(4-).
D-glucosamine 6-phosphate reacts with acetyl-CoA(4-).